Pathway: hexose metabolism
Organism: Herbaspirillum seropedicae

Class: Carbohydrate metabolism

Member: Sulfoquinovose mutarotase, gene Hsc_3767, UniProt P0DYA1, EC 5.1.3.43
  6-sulfo-alpha-D-quinovose = 6-sulfo-beta-D-quinovose [RHEA:59228] PMID:29535276
  alpha-D-glucose = beta-D-glucose [RHEA:10264] PMID:29535276
  Function: Mutarotase involved in the degradation of sulfoquinovose (SQ) (PubMed:29535276). It catalyzes the interconversion of alpha-sulfoquinovose and beta-sulfoquinovose (PubMed:29535276). It also catalyzes the mutarotation of various aldohexoses with an equatorial 2-hydroxy group, including the abundant primary metabolite D-glucose-6-phosphate (Glc-6-P), D-glucuronic acid, D-galactose and D-glucose, but not D-mannose (PubMed:29535276). The catalytic efficiency towards sulfoquinovose is only 5 times higher than towards Glc-6-P; however, the catalytic proficiency for sulfoquinovose is 17000-fold better than for Glc-6-P (PubMed:29535276).
  Evidence for the pathway: experimental (PMID:29535276)
